Target: PDZD2
Organism: Homo sapiens
Identifier: O15018
Protein name: PDZ domain-containing protein 2

Regulation collected from pathway and interaction resources:
Binding partners, no direction known: CST3 [HPRD, SPIKE; PMID 1731767, 16713569]; CTNND2 [HPRD, Lit-BM-17; PMID 10896674]; NRXN1 [HPRD, SPIKE; PMID 12421765, 17145710]; NRXN1 [HPRD, SPIKE; PMID 12421765, 17145710]; PKP4 [BioGRID, HPRD, InnateDB; PMID 12370826, 10896674]

Intercellular roles and location: ecm, extracellular, intracellular, secreted